Ortholog: annexin A10
KEGG ortholog K17097
Symbol: ANXA10

Functional classification
  KEGG Orthology (KO) > Brite Hierarchies > Protein families: signaling and cellular processes > Exosome
  Exosome > Exosomal proteins > Exosomal proteins of ovarian cancer cells

Genes in model organisms
  Homo sapiens (human): ANXA10
  Mus musculus (house mouse): Anxa10
  Rattus norvegicus (rat): Anxa10

Cross-references
  GO: 0005544
  TC: 1.A.31

References
  Morgan RO et al. Novel human and mouse annexin A10 are linked to the genome duplications during early chordate evolution. Genomics 60:40-9 (1999) doi:10.1006/geno.1999.5895
